Gphr (MGI:MGI:1914799)
GO-CAM causal activity model. Organism: Mus musculus.

Annotated activities:
- Gphr acts causally upstream of or within skin development [mutant phenotype: PMID 22572823]